MNXR207173: reaction in the MetaNetX namespace

Reaction: (S)-carnitine [side 1] + propanoyl-CoA [side 2] = (S)-carnitine [side 2] + propanoyl-CoA [side 1]
Mass and charge balanced. Transport between compartments.

The same reaction in each source database:
- VMH r1400: Propanoyl-CoA [cytosol] + L-Carnitine [mitochondrion] => Propanoyl-CoA [mitochondrion] + L-Carnitine [cytosol]
